A KEGG ortholog group

Pathways
- Efferocytosis (map04148)

Functional classification
- KEGG Orthology (KO) > Brite Hierarchies > Protein families: signaling and cellular processes > Transporters
- Transporters > Solute carrier family (SLC) > SLC66: Lysosomal lysine-arginine transporter

Name of this ortholog: solute carrier family 66 (lysosomal lysine-arginine transporter), member 1
KEGG ortholog K23678
Symbol: PQLC2, SLC66A1, LAAT1

Genes in model organisms
- Homo sapiens (human): SLC66A1
- Mus musculus (house mouse): Slc66a1
- Caenorhabditis elegans (nematode): laat-1
- Saccharomyces cerevisiae (budding yeast): RTC2, YPQ2, YPQ1
- Arabidopsis thaliana (thale cress): AT4G20100, AT4G36850
- Rattus norvegicus (rat): Slc66a1
- Danio rerio (zebrafish): slc66a1
- Schizosaccharomyces pombe (fission yeast): stm1
- Oryza sativa japonica (Japanese rice): 4324377

Cross-references
- GO: 0015181 0015189
- TC: 2.A.43.2

References
- Liu B et al. LAAT-1 is the lysosomal lysine/arginine transporter that maintains amino acid homeostasis. Science 337:351-4 (2012) doi:10.1126/science.1220281
